Reaction: acetyl-CoA + vanillin = (E)-feruloyl-CoA + H2O
Mass and charge balanced.
Compounds:
- acetyl-CoA (MNXM1104266; chebi:57288), C23H34N7O17P3S, charge -4, SMILES CC(=O)SCCNC(=O)CCNC(=O)[C@H](O)C(C)(C)COP(=O)([O-])OP(=O)([O-])OC[C@H]1O[C@@H](N2C=NC3=C2N=CN=C3N)[C@H](O)[C@@H]1OP(=O)([O-])[O-]
- vanillin (MNXM754; chebi:18346), C8H8O3, charge 0, SMILES COC1=CC(C=O)=CC=C1O
- (E)-feruloyl-CoA (MNXM1369395; chebi:87305), C31H40N7O19P3S, charge -4, SMILES COC1=CC(/C=C/C(=O)SCCNC(=O)CCNC(=O)[C@H](O)C(C)(C)COP(=O)([O-])OP(=O)([O-])OC[C@H]2O[C@@H](N3C=NC4=C3N=CN=C4N)[C@H](O)[C@@H]2OP(=O)([O-])[O-])=CC=C1O
- H2O (WATER; mnx:WATER), H2O, charge 0, SMILES [H]O[H]

The same reaction in each source database:
- KEGG: Feruloyl-CoA + H2O <=> 4-Hydroxy-3-methoxy-benzaldehyde + Acetyl-CoA
- MetaCyc: feruloyl-CoA + H2O => vanillin + acetyl-CoA
- Rhea: (E)-feruloyl-CoA + H2O = vanillin + acetyl-CoA
- ModelSEED: H2O + Feruloyl-CoA = Acetyl-CoA + Vanillin

Names: feruloyl-CoA hydro-lyase/vanillin-lyase (acetyl-CoA-forming); enoyl-coa hydratase/aldolase; FCOAHA; feruloyl-CoA hydratase/lyase
EC numbers: 4.1.2.41 (Transferred entry: 4.1.2.61); 4.1.2.61 (feruloyl-CoA hydratase/lyase)
Source identifiers: KEGG R12566, MetaCyc RXN-21004, Rhea 62412, ModelSEED rxn12677
MetaNetX MNXR198623
